A mathematical model

Component parameters
  values: H_1 = 0.01, H_2 = 0.01, H_3 = 0.01, H_4 = 0.01, K_1 = 0.01, K_2 = 0.01, K_3 = 0.01, K_4 = 0.01, V_M1 = 0.3 first order rate constant, V_M3 = 0.1 first order rate constant, U_M1 = 0.3 first order rate constant, U_M3 = 0.1 first order rate constant, V_2 = 0.15 first order rate constant, V_4 = 0.05 first order rate constant, U_2 = 0.15 first order rate constant, U_4 = 0.05 first order rate constant, K_c1 = 0.5 micromolar, K_c2 = 0.5 micromolar, K_d1 = 0.02 micromolar, K_d2 = 0.02 micromolar, v_d1 = 0.025 flux, v_d2 = 0.025 flux, v_i1 = 0.05 flux, v_i2 = 0.05 flux, k_d1 = 0.001 first order rate constant, k_d2 = 0.001 first order rate constant, K_im1 = 0.03, K_im2 = 0.03
Component C_1
  values: C_1 = 2 micromolar
  d(C_1)/dtime = v_i1 * K_im1 / (K_im1 + M_2) - v_d1 * X_1 * C_1 / (K_d1 + C_1) - k_d1 * C_1
Component M_1
  values: M_1 = 1
  d(M_1)/dtime = V_1 * (1 - M_1) / (K_1 + 1 - M_1) - V_2 * M_1 / (K_2 + M_1)
Component X_1
  values: X_1 = 0
  d(X_1)/dtime = V_3 * (1 - X_1) / (K_3 + 1 - X_1) - V_4 * X_1 / (K_4 + X_1)
Component C_2
  values: C_2 = 0 micromolar
  d(C_2)/dtime = v_i2 * K_im2 / (K_im2 + M_1) - v_d2 * X_2 * C_2 / (K_d2 + C_2) - k_d2 * C_2
Component M_2
  values: M_2 = 0
  d(M_2)/dtime = U_1 * (1 - M_2) / (H_1 + 1 - M_2) - U_2 * M_2 / (H_2 + M_2)
Component X_2
  values: X_2 = 0
  d(X_2)/dtime = U_3 * (1 - X_2) / (H_3 + 1 - X_2) - U_4 * X_2 / (H_4 + X_2)
Component V_1
  V_1 = C_1 / (K_c1 + C_1) * V_M1
Component V_3
  V_3 = M_1 * V_M3
Component U_1
  U_1 = C_2 / (K_c2 + C_2) * U_M1
Component U_3
  U_3 = M_2 * U_M3

This is Alternating Oscillations and Chaos in a Model of Two Coupled Biochemical Oscillators Driving Successive Phases of the Cell Cycle (CellML model, repository ModelEngineering/ExplorerSB).

Publication: PMID 10415827

This CellML version of the model has been checked in COR and PCEnv and the model runs to replicate the original published results as depicted in figure 3 of the paper. The units have been checked and are consistent.
ABSTRACT: The animal cell cycle is controlled by the periodic variation of two cyclin-dependent protein kinases, cdk1 and cdk2, which govern the entry into the M (mitosis) and S (DNA replication) phases, respectively. The ordered progression between these phases is achieved thanks to the existence of checkpoint mechanisms based on mutual inhibition of these processes. Here we study a simple theoretical model for oscillations in cdk1 and cdk2 activity, involving mutual inhibition of the two oscillators. Each minimal oscillator is described by a three-variable cascade involving a cdk, together with the associated cyclin and cyclin-degrading enzyme. The dynamics of this skeleton model of coupled oscillators is determined as a function of the strength of their mutual inhibition. The most common mode of dynamic behavior, obtained under conditions of strong mutual inhibition, is that of alternating oscillations in cdk1 and cdk2, which correspond to the physiological situation of the ordered recurrence of the M and S phases. In addition, for weaker inhibition we obtain evidence for a variety of dynamic phenomena such as complex periodic oscillations, chaos, and the coexistence between multiple periodic or chaotic attractors. We discuss the conditions of occurrence of these various modes of oscillatory behavior, as well as their possible physiological significance.
The original paper reference is cited below:
Alternating Oscillations and Chaos in a Model of Two Coupled Biochemical Oscillators Driving Successive Phases of the Cell Cycle, Pierre-Charles Romond, Mauro Rustici, Didier Gonze, Albert GOldbeter, 1999, Annals of the New York Acedemy of Sciences, 879, 180-193. PubMed ID: 10415827